Organism: Homo sapiens
Location: Cell membrane; Cytoplasm
General function: Involved in calcium ion binding
Specific function: Calcium-regulated non-lysosomal thiol-protease which catalyzes limited proteolysis of substrates involved in cytoskeletal remodeling and signal transduction. This small subunit may act as a tissue-specific chaperone of the large subunit, possibly by helping it fold into its correct conformation for activity

Associated metabolites
Calcium

Gene Ontology
Function: ion binding; cation binding; metal ion binding; binding; calcium ion binding

References
PMID 15489334, PMID 11853546

Protein: Calpain small subunit 2 (gene CAPNS2, UniProt Q96L46, HMDBP07629, locus 16q12.2); also called CSS2, Calcium-dependent protease small subunit 2